Propanoate metabolism in Zymomonas mobilis
Subsystem of Zymomonas mobilis ZM4 (BioModels BIOMD0000001088), a genome-scale metabolic model of Zymomonas mobilis. It holds 2 reactions and 5 genes.
The model assigns no subsystems; reactions are grouped by the KEGG pathway of their KEGG reaction, so a group may be only a fragment of its pathway.

- ADP; Adenosine 5'-diphosphate + Orthophosphate; Phosphate; Phosphoric acid; Orthophosphoric acid + Succinyl-CoA; Succinyl coenzyme A <-> ATP; Adenosine 5'-triphosphate + CoA; Coenzyme A; CoA-SH + Succinate; Succinic acid; Butanedionic acid; Ethylenesuccinic acid in the cytoplasm. succinyl-CoA synthetase alpha AND beta subunit (EC 6.2.1.5), encoded by Q5NQ14 and Q5NMF5. KEGG R00405; MetaNetX MNXR104635.
- ATP; Adenosine 5'-triphosphate + Acetyl-CoA; Acetyl coenzyme A + HCO3-; Bicarbonate; Hydrogen carbonate; Acid carbonate -> ADP; Adenosine 5'-diphosphate + Orthophosphate; Phosphate; Phosphoric acid; Orthophosphoric acid + Malonyl-CoA; Malonyl coenzyme A in the cytoplasm. acetyl-CoA carboxylase carboxyl transferase subunit alpha AND beta  AND acetyl-CoA carboxylase, biotin carboxylase subunit (EC 6.4.1.2), encoded by Q5NPZ8 and Q5NPY2 and Q5NPK1. KEGG R00742; MetaNetX MNXR95219.